# Cyclin-dependent kinase inhibitor 3 (gene CDKN3, UniProt Q16667, HMDBP08900, locus 14q22); also called CDK2-associated dual-specificity phosphatase, Cyclin-dependent kinase interactor 1, Cyclin-dependent kinase-interacting protein 2, Kinase-associated phosphatase

Organism: Homo sapiens
Type: enzyme
EC: 3.1.3.16, 3.1.3.48
Location: Cytoplasmic; Cytoplasm; perinuclear region
General function: Involved in phosphatase activity
Specific function: May play a role in cell cycle regulation. Dual specificity phosphatase active toward substrates containing either phosphotyrosine or phosphoserine residues. Dephosphorylates CDK2 at 'Thr-160' in a cyclin-dependent manner.
Domains: CDKN3 (PF05706)

## Reactions
Protein tyrosine phosphate + Water = protein tyrosine + Phosphate (experimental data)
A phosphoprotein + Water = a protein + Phosphate (experimental data)

## Associated metabolites
Phosphate; Calcium; Water

## Gene Ontology
Biological process: cell cycle arrest; negative regulation of cell proliferation; G1/S transition of mitotic cell cycle; regulation of cyclin-dependent protein kinase activity
Cellular component: perinuclear region of cytoplasm
Function: catalytic activity; hydrolase activity; phosphoric ester hydrolase activity; phosphatase activity; phosphoprotein phosphatase activity; phosphoric monoester hydrolase activity; hydrolase activity, acting on ester bonds
Molecular function: protein serine/threonine phosphatase activity; protein tyrosine phosphatase activity; protein tyrosine/serine/threonine phosphatase activity
Process: phosphate metabolic process; metabolic process; protein amino acid dephosphorylation; dephosphorylation; cellular metabolic process; biopolymer metabolism; biopolymer modification; protein modification; physiological process; metabolism; macromolecule metabolism; phosphorus metabolic process

## References
PMID 15489334, PMID 12477932, PMID 8242750, PMID 8127873, PMID 10987270, PMID 12745075, PMID 7569954, PMID 10669749, PMID 11781350, PMID 15671017, PMID 11463386